Pathway: thiamine diphosphate biosynthesis
Organism: Rhodopseudomonas palustris (strain HaA2)

Class: Cofactor biosynthesis

Member: Phosphomethylpyrimidine synthase, gene thiC (RPB_1954), UniProt Q2IYP8, EC 4.1.99.17
  5-amino-1-(5-phospho-beta-D-ribosyl)imidazole + S-adenosyl-L-methionine = 4-amino-2-methyl-5-(phosphooxymethyl)pyrimidine + CO + 5'-deoxyadenosine + formate + L-methionine + 3 H(+) [RHEA:24840]
  Cofactors: [4Fe-4S] cluster
  Function: Catalyzes the synthesis of the hydroxymethylpyrimidine phosphate (HMP-P) moiety of thiamine from aminoimidazole ribotide (AIR) in a radical S-adenosyl-L-methionine (SAM)-dependent reaction.
  Evidence for the pathway: by sequence model
Member: Thiazole synthase, gene thiG (RPB_1956), UniProt Q2IYP6, EC 2.8.1.10
  [ThiS sulfur-carrier protein]-C-terminal-Gly-aminoethanethioate + 2-iminoacetate + 1-deoxy-D-xylulose 5-phosphate = [ThiS sulfur-carrier protein]-C-terminal Gly-Gly + 2-[(2R,5Z)-2-carboxy-4-methylthiazol-5(2H)-ylidene]ethyl phosphate + 2 H2O + H(+) [RHEA:26297]
  Location: Cytoplasm
  Function: Catalyzes the rearrangement of 1-deoxy-D-xylulose 5-phosphate (DXP) to produce the thiazole phosphate moiety of thiamine. Sulfur is provided by the thiocarboxylate moiety of the carrier protein ThiS. In vitro, sulfur can be provided by H(2)S.
  Evidence for the pathway: by sequence model
